TPP regulon
Alteromonadales bacterium TW-7, RegPrecise 3

Regulator family: RF00059
Regulog: TPP - Alteromonadales
Regulator type: RNA regulatory element
Size: 6 genes in 1 operons
Method: comparative genomics reconstruction; positions are relative to the first gene's start codon

Regulated operons:
Operon thiC-thiO-thiS-thiG-thiDE-thiF
  Element: TATACTTGTCGGAGT... at -252 (score 74.9)
  thiC (ATW7_18600): Thiamin biosynthesis protein ThiC
  thiO (ATW7_18605): Glycine oxidase ThiO (EC 1.4.3.19)
  thiS (ATW7_18610): Sulfur carrier protein ThiS
  thiG (ATW7_18615): Thiazole biosynthesis protein ThiG
  thiDE (ATW7_18620): Phosphomethylpyrimidine kinase (EC 2.7.4.7) / Thiamin-phosphate pyrophosphorylase (EC 2.5.1.3)
  thiF (ATW7_18625): Sulfur carrier protein adenylyltransferase ThiF
